19p13.12
Organism: Homo sapiens
Source: CancerGeneCensus, chr band

Members (4):
BRD4, DNAJB1, PRKACA, TPM4